Hedgehog signaling pathway
The Role of Sonic Hedgehog Reemergence During Gastric Cancer. Jason Martin, et al. Dig Dis Sci. ;55(6):1516-1524. PMC5011295, F2

Schematic diagram of the Hedgehog signaling pathway. a In the absence of Shh or unstimulated cells, the activity of the transmembrane protein Smo is suppressed by the Hedgehog receptor Ptch. b Binding of Shh to Ptch results in the removal of the inhibitory effect on Smo and consequently activating Smo. Smo then transduces the Shh signal into the cytoplasm. Transduction of the Shh signal into the cytoplasm leads to activation of the Glioblastoma (Gli) family of transcription factors and activation of downstream targets such as Wnt, Snail, and H+,K+-ATPase

Text mining of the figure suggests these Homo sapiens genes: SHH, PTCH1, SMO, SMOX, GLI1, WNT1, WNT2, WNT2B, WNT3, WNT3A, WNT4, WNT6, WNT7A, WNT7B, WNT8A, WNT8B, WNT9A, WNT9B, WNT10A, WNT10B, WNT11, WNT16, WNT5A, WNT5B, SNAI1, ATP12A
